Lipid IV(A) biosynthesis in Escherichia coli (strain 55989 / EAEC)

Class: Glycolipid biosynthesis

Sub-pathway: lipid IV(A) from (3R)-3-hydroxytetradecanoyl-[acyl-carrier-protein] and UDP-N-acetyl-alpha-D-glucosamine
Step 1 of 6: Acyl-[acyl-carrier-protein]--UDP-N-acetylglucosamine O-acyltransferase, gene lpxA (EC55989_0175), UniProt B7LGP3, EC 2.3.1.129
  a (3R)-hydroxyacyl-[ACP] + UDP-N-acetyl-alpha-D-glucosamine = a UDP-3-O-[(3R)-3-hydroxyacyl]-N-acetyl-alpha-D-glucosamine + holo-[ACP] [RHEA:67812]
  Location: Cytoplasm
  Function: Involved in the biosynthesis of lipid A, a phosphorylated glycolipid that anchors the lipopolysaccharide to the outer membrane of the cell.
  Evidence for the pathway: by sequence model
Step 2 of 6: UDP-3-O-acyl-N-acetylglucosamine deacetylase, gene lpxC (EC55989_0092), UniProt B7LFW6, EC 3.5.1.108
  a UDP-3-O-[(3R)-3-hydroxyacyl]-N-acetyl-alpha-D-glucosamine + H2O = a UDP-3-O-[(3R)-3-hydroxyacyl]-alpha-D-glucosamine + acetate [RHEA:67816]
  Cofactors: Zn(2+)
  Function: Catalyzes the hydrolysis of UDP-3-O-myristoyl-N-acetylglucosamine to form UDP-3-O-myristoylglucosamine and acetate, the committed step in lipid A biosynthesis.
  Evidence for the pathway: by sequence model
Step 4 of 6: UDP-2,3-diacylglucosamine hydrolase, gene lpxH (EC55989_0538), UniProt B7L7F1, EC 3.6.1.54
  UDP-2-N,3-O-bis[(3R)-3-hydroxytetradecanoyl]-alpha-D-glucosamine + H2O = 2-N,3-O-bis[(3R)-3-hydroxytetradecanoyl]-alpha-D-glucosaminyl 1-phosphate + UMP + 2 H(+) [RHEA:25213]
  Cofactors: Mn(2+)
  Location: Cell inner membrane; Peripheral membrane protein; Cytoplasmic side
  Evidence for the pathway: by sequence model
Step 5 of 6: Lipid-A-disaccharide synthase, gene lpxB (EC55989_0176), UniProt B7LGP4, EC 2.4.1.182
  2-N,3-O-bis[(3R)-3-hydroxytetradecanoyl]-alpha-D-glucosaminyl 1-phosphate + UDP-2-N,3-O-bis[(3R)-3-hydroxytetradecanoyl]-alpha-D-glucosamine = lipid A disaccharide (E. coli) + UDP + H(+) [RHEA:22668]
  a lipid X + a UDP-2-N,3-O-bis[(3R)-3-hydroxyacyl]-alpha-D-glucosamine = a lipid A disaccharide + UDP + H(+) [RHEA:67828]
  Function: Condensation of UDP-2,3-diacylglucosamine and 2,3-diacylglucosamine-1-phosphate to form lipid A disaccharide, a precursor of lipid A, a phosphorylated glycolipid that anchors the lipopolysaccharide to the outer membrane of the cell.
  Evidence for the pathway: by sequence model
Step 6 of 6: Tetraacyldisaccharide 4'-kinase, gene lpxK (EC55989_0960), UniProt B7LE13, EC 2.7.1.130
  a lipid A disaccharide + ATP = a lipid IVA + ADP + H(+) [RHEA:67840]
  Evidence for the pathway: by sequence model
